Reaction class: S1a-S2a:*-C1b:C2c-C2c
KEGG reaction class RC02265 (atom-type changes at the reaction centre, the different atoms and the matched atoms)

## Substrate-product pairs
  Thiohydroximic acid / S-Alkyl-thiohydroximate
  Indolylmethylthiohydroximate / S-(Indolylmethylthiohydroximoyl)-L-cysteine
  Phenylacetothiohydroximate / S-(Phenylacetothiohydroximoyl)-L-cysteine
  S-(4-Methylthiobutylthiohydroximoyl)-L-cysteine / 4-Methylthiobutylthiohydroximate
  S-(Hydroxyphenylacetothiohydroximoyl)-L-cysteine / p-Hydroxyphenylacetothiohydroximate

## Reactions
  S-Alkyl-thiohydroximate + H2O <=> Thiohydroximic acid + Pyruvate + Ammonia (R08686)
  S-(Indolylmethylthiohydroximoyl)-L-cysteine + H2O <=> Indolylmethylthiohydroximate + Pyruvate + Ammonia (R08170)
  S-(Phenylacetothiohydroximoyl)-L-cysteine + H2O <=> Phenylacetothiohydroximate + Pyruvate + Ammonia (R08654)
  S-(4-Methylthiobutylthiohydroximoyl)-L-cysteine + H2O <=> 4-Methylthiobutylthiohydroximate + Pyruvate + Ammonia (R08667)
  S-(Hydroxyphenylacetothiohydroximoyl)-L-cysteine + H2O <=> p-Hydroxyphenylacetothiohydroximate + Pyruvate + Ammonia (R08660)

## Pathways
  Tryptophan metabolism (rn00380)
  Glucosinolate biosynthesis (rn00966)
  Metabolic pathways (rn01100)
  Biosynthesis of secondary metabolites (rn01110)
  2-Oxocarboxylic acid metabolism (rn01210)

## Orthologs
  S-alkyl-thiohydroximate lyase SUR1 [EC:4.4.1.-] (K11819)
